Pathway figure: Anesthetic management of patients with carnitine deficiency or a defect of the fatty acid Beta-oxidation pathway
Paper: Anesthetic management of patients with carnitine deficiency or a defect of the fatty acid β-oxidation pathway. Ho Kyung Yu, et al. Medicine (Baltimore). 2022 Feb 18;101(7):e28853. PMC9282055, F2
Text mining of the figure suggests these Homo sapiens genes: SLC27A1, SLC22A5, ACY1, CPT1A, CPT2, CHPT1, SLC25A20, ATP8A2, BRCA2, FANCD2, PSEN1, TEAD2

Caption: The pathway involving carnitine shuttle and subsequent fatty acid β-oxidation. Carnitine is transported to the cytoplasm via the organic carnitine transporter novel type 2 (OCTN2) in the plasma membrane. Long chain fatty acid (LCFA) is transported to the cytoplasm via the fatty acid transport protein (FATP). LCFA is converted to long chain fatty acyl CoA by long chain fatty acyl CoA (LCFA-CoA) synthase. Long chain fatty acylcarnitine is produced from long chain fatty acyl CoA and carnitine by carnitine palmitoyltransferase I (CPT-I) in the inner side of the outer mitochondria membrane. Long chain fatty acylcarnitine is transported from the cytoplasm to the intermembrane mitochondrial space, followed by the transport of long chain fatty acylcarnitine to the mitochondria matrix by carnitine acylcarnitine translocase (CACT). It gets split into long chain acyl CoA and carnitine by carnitine palmitoyltransferase II (CPT-II) in the mitochondria matrix. Carnitine is returned to the cytoplasm from the mitochondria matrix by CACT. Long chain acyl CoA undergoes fatty acid β-oxidation mediated by 4 enzymes, including acyl CoA dehydrogenase, enoyl CoA hydratase, hydroxyacyl CoA dehydrogenase, and keto acyl CoA thiolase. The first step of fatty acid β-oxidation is mediated by very long, medium, and short chain acyl CoA dehydrogenase, which involves electron transferring flavoprotein (ETF) and electron transferring flavoprotein dehydrogenase (ETFD). Acetyl CoA is one of the final products of fatty acid β-oxidation, which produces nicotinamide adenine dinucleotide hydrogen (NADH)/flavine adenine dinucleotide (FADH2) via the tricarboxylic acid (TCA) cycle, thus leading to adenosine triphosphate (ATP) production. In addition, acetyl CoA stimulates ketone and glucose production (via the activation of pyruvate carboxylase) in liver during fasting, thereby suggesting glucose sparing and glucose production, respectively. Ketone is produced by acetyl CoA during fasting in the liver and is used as alternative energy source in the skeletal muscle, heart, and brain during fasting, thus suggesting glucose sparing. However, the inhibition of acetyl CoA production caused by compromised fatty acid β-oxidation, which occurs because of carnitine deficiency (primary, secondary: because of an inborn error of metabolism or valproic acid) or the defect of carnitine transport (CPT-I or CPT-II deficiency) or fatty acid β-oxidation pathway (because of various acyl CoA dehydrogenase deficiency or a deficiency of ETF and ETFD), leads to cardiac arrhythmia and cardiomyopathy (heart), hypotonia and rhabdomyolysis (muscle), steatosis (liver), hypoglycemia, and the loss of consciousness (brain).[,,,]
